A compound

## Properties
Formula: C41H72N7O17P3S
Exact mass: 1059.3918
Mol weight: 1060.04

## Reactions
this compound + H2O <=> CoA + Icosenoic acid (R08186, EC 3.1.2.-)
this compound + 2 Ferrocytochrome b5 + Oxygen + 2 H+ <=> (8Z,11Z)-Icosadienoyl-CoA + 2 Ferricytochrome b5 + 2 H2O (R12168, EC 1.14.19.3)

## Pathways
Biosynthesis of unsaturated fatty acids (map01040)
Fatty acid metabolism (map01212)

## Classification
Lipids > FA  Fatty acyls > FA07 Fatty esters > FA0705 Fatty acyl CoAs

This compound is Icosenoyl-CoA.
KEGG compound C16530
Also called: Eicosenoyl-CoA; (11Z)-Icosenoyl-CoA; (11Z)-Eicosenoyl-CoA

## Cross-references
PubChem: 51090859
ChEBI: 74126
LIPIDMAPS: LMFA07050093
J-GLOBAL: J2.803.547K
